Organism: Corynebacterium glutamicum (strain R)

Sub-pathway: L-tryptophan from chorismate
Step 2 of 5: Anthranilate phosphoribosyltransferase, gene trpD (cgR_2918), UniProt A4QI74, EC 2.4.2.18
  N-(5-phospho-beta-D-ribosyl)anthranilate + diphosphate = 5-phospho-alpha-D-ribose 1-diphosphate + anthranilate [RHEA:11768]
  Cofactors: Mg(2+)
  Function: Catalyzes the transfer of the phosphoribosyl group of 5-phosphorylribose-1-pyrophosphate (PRPP) to anthranilate to yield N-(5'-phosphoribosyl)-anthranilate (PRA).
  Evidence for the pathway: by sequence model
Step 5 of 5: Tryptophan synthase alpha chain, gene trpA (cgR_2921), UniProt A4QI77, EC 4.2.1.20
  (1S,2R)-1-C-(indol-3-yl)glycerol 3-phosphate + L-serine = D-glyceraldehyde 3-phosphate + L-tryptophan + H2O [RHEA:10532]
  Evidence for the pathway: by sequence model
Step 5 of 5: Tryptophan synthase beta chain, gene trpB (cgR_2920), UniProt A4QI76, EC 4.2.1.20
  (1S,2R)-1-C-(indol-3-yl)glycerol 3-phosphate + L-serine = D-glyceraldehyde 3-phosphate + L-tryptophan + H2O [RHEA:10532]
  Cofactors: pyridoxal 5'-phosphate
  Function: The beta subunit is responsible for the synthesis of L-tryptophan from indole and L-serine.
  Evidence for the pathway: by sequence model

Pathway: L-tryptophan biosynthesis (amino-acid biosynthesis) in Corynebacterium glutamicum (strain R).
